Reduced-Rusticyanins (cpd28076) in ModelSEED biochemistry

formula H2CuN2R4S2, charge 1; SMILES *[NH][Cu+]([NH]*)([S]*)[S]*

Synonyms: a reduced rusticyanin

MetaCyc Reduced-Rusticyanins

Formed in:
- Fe+2 + Oxidized-Rusticyanins <=> Fe+3 + Reduced-Rusticyanins (rxn22373, EC 1.16.9.1)
- Cytochromes-C-Reduced + Oxidized-Rusticyanins <=> Cytochromes-C-Oxidized + Reduced-Rusticyanins (rxn42086)
- e- + Oxidized-Rusticyanins <=> Reduced-Rusticyanins (rxn44727)
- e- [outside] + Oxidized-Rusticyanins [inside] <=> Reduced-Rusticyanins [inside] (rxn59151)
- e- [inside] + Oxidized-Rusticyanins [outside] <=> Reduced-Rusticyanins [outside] (rxn59243)
Consumed in:
- Cytochromes-C552-Ox + Reduced-Rusticyanins <=> Cytochromes-C552-Red + Oxidized-Rusticyanins (rxn22374)
- Fe+3 [outside] + Reduced-Rusticyanins [inside] <=> Fe+2 [outside] + Oxidized-Rusticyanins [inside] (rxn42163, EC 1.16.9.1)
- Cytochrome-C-ox + Reduced-Rusticyanins <=> Cytochrome-C-red + Oxidized-Rusticyanins (rxn48582)